MNXR156127: Delta-3(Z)-Delta-2(E)-enoyl-CoA isomerase (22:6(3E,7Z,10Z,13Z,16Z,19Z))

Reaction: (2E,7Z,10Z,13Z,16Z,19Z)-docosahexaenoyl-CoA (MNXM1092805) = (3E,7Z,10Z,13Z,16Z,19Z)-docosahexaenoyl-CoA (MNXM1092806)
Not balanced or not checked.

The same reaction in each source database:
- BiGG ECOAI226_3E7Z10Z13Z16Z19Z_x (Delta-3(Z)-Delta-2(E)-enoyl-CoA isomerase (22:6(3E,7Z,10Z,13Z,16Z,19Z))): (2E,7Z,10Z,13Z,16Z,19Z)-docosahexaenoyl-CoA = (3E,7Z,10Z,13Z,16Z,19Z)-docosahexaenoyl-CoA
